MNXR200682: reaction in the MetaNetX namespace

Reaction: phosphatidylglycerol 12:0 (MNXM730279) [side 1] = phosphatidylglycerol 12:0 (MNXM730279) [side 2]
Mass and charge balanced. Transport between compartments.
Compounds:
- phosphatidylglycerol 12:0 (MNXM730279; chebi:73879), C8H13O10P*2, charge 0, SMILES [*]C(=O)OC[C@H](COP(=O)(O)OC[C@@H](O)CO)OC([*])=O

The same reaction in each source database:
- MetaCyc TRANS-RXN-1533: a phosphatidylglycerol [inside] => a phosphatidylglycerol [outside]
